MNXR156794: L glycinylglutamate exchange

Reaction: L glycinylglutamate [side 1] = L glycinylglutamate [side 2]
Mass and charge balanced. Transport between compartments.
Compounds:
- L glycinylglutamate (MNXM1093068; biggM:glyglu)

The same reaction in each source database:
- BiGG EX_glyglu_e (L glycinylglutamate exchange): L glycinylglutamate [model boundary] = L glycinylglutamate [extracellular]
- BiGG GLYGLUtex (L Histidinylglycine transport via diffusion extracellular to periplasm): L glycinylglutamate [periplasm] = L glycinylglutamate [extracellular]
